MNXR112769: methylmercury mercuric-lyase (methane-forming)

Reaction: Hg(2+) (MNXM1562) + methane (MNXM739586) = methylmercury (MNXM19345) + H(+) (MNXM1)
Mass and charge balanced.
EC numbers: 4.99.1.2 (alkylmercury lyase)

The same reaction in each source database:
- KEGG R09339 (methylmercury mercuric-lyase (methane-forming)): Methylmercury + H+ <=> Methane + Mercury(2+)
- MetaCyc RXN-24093: methylmercury + H+ => methane + Hg2+
- ModelSEED rxn16180 (methylmercury mercuric-lyase (methane-forming); R09339): H+ + Methylmercury = Hg2+ + Methane
